Perception and transduction of cold signals in plants
Understanding cold stress response mechanisms in plants: an overview. Zhenfeng Qian, et al. Front Plant Sci. 2024;15(NA). PMC11576170, F2

Perception and transduction of cold signals in plants. When cold stress occurs, the COLD1 senses cold signals and then interacts with RGA1 to activate Ca2+ channels (ANNEXIN1 and CNGCs) to release Ca2+ into the cytoplasm. An increase in Ca2+ in the cytoplasm can further activate the regulatory pathways of three Ca2+-binding proteins (CaM/CML, CBLs and CDPK/CPK) to enhance the cold tolerance of plants. First, CaM/CML activates CRLK1 and CAMTA to regulate the MAPK-ICE1-CBF cascade pathway. Second, CBLs and CRT interact with CIPKs to increase the expression levels of DREB/CBF, respectively. Third, CPK phosphorylates NLP7 and promotes its ability to regulate the expression of CBFs. In addition, Ca2+ signaling triggered by COLD1 promotes the biosynthesis pathway of vitamins E and K (By increasing the expression of VTE4 and VKORC1), leading to the production of PAP and its transport into the nucleus to regulate the miRNAs in chloroplasts. Moreover, cold-induced COG3 interaction with OsFtsH2 maintains the balance of photosystem II protein D1 in chloroplasts. Interestingly, the RG4 structure of mRNA in the nucleus and the COG1-OsSERL2 complex in the plasma membrane also function as cold receptors

Automatic matches of the figure's words to Homo sapiens gene names (unchecked): CBL, ICE1, COG3
